OptFlux repository model iLC915: ER transport
Organism: Komagataella phaffii GS115
16 reactions.

reaction | equation | compartment | EC | gene rule | PMID
GDP-mannose ER transport | GDP-mannose_C16H25N5O16P2 [cytoplasm] <=> GDP-mannose_C16H25N5O16P2 [endoplasmic reticulum] | several | - | - | -
CTP ER transport | CTP_C9H16N3O14P3 [cytoplasm] <=> CTP_C9H16N3O14P3 [endoplasmic reticulum] | several | - | - | -
ATP ER transport | ATP_C10H16N5O13P3 [cytoplasm] <=> ATP_C10H16N5O13P3 [endoplasmic reticulum] | several | - | - | -
ADP ER transport | H+_H [endoplasmic reticulum] + ADP_C10H15N5O10P2 [endoplasmic reticulum] + ATP_C10H16N5O13P3 [cytoplasm] <=> ATP_C10H16N5O13P3 [endoplasmic reticulum] + ADP_C10H15N5O10P2 [cytoplasm] + H+_H [cytoplasm] | several | - | - | -
Orthophosphate ER transport | H+_H [endoplasmic reticulum] + Orthophosphate_H3PO4 [endoplasmic reticulum] <=> Orthophosphate_H3PO4 [cytoplasm] + H+_H [cytoplasm] | several | - | - | -
ADP ER transport | ADP_C10H15N5O10P2 [cytoplasm] <=> ADP_C10H15N5O10P2 [endoplasmic reticulum] | several | - | - | -
H2O ER transport | H2O_H2O [vacuole] <=> H2O_H2O [endoplasmic reticulum] | several | - | - | -
UMP ER transport | UMP_C9H13N2O9P [endoplasmic reticulum] => UMP_C9H13N2O9P [cytoplasm] | several | - | - | -
CDP ER transport | CDP_C9H15N3O11P2 [endoplasmic reticulum] <=> CDP_C9H15N3O11P2 [cytoplasm] | several | - | - | -
1-Phosphatidyl-D-myo-inositol ER transport | 1-Phosphatidyl-D-myo-inositol_C11H17O13PR2 [endoplasmic reticulum] <=> 1-Phosphatidyl-D-myo-inositol_C11H17O13PR2 [cytoplasm] | several | - | - | -
H2O2 ER transport | H2O2_H2O2 [endoplasmic reticulum] <=> H2O2_H2O2 [cytoplasm] | several | - | - | -
UDP-glucose ER transport | UDP-glucose_C15H24N2O17P2 [cytoplasm] <=> UDP-glucose_C15H24N2O17P2 [endoplasmic reticulum] | several | - | - | -
CoA ER transport | CoA_C21H36N7O16P3S [endoplasmic reticulum] <=> CoA_C21H36N7O16P3S [cytoplasm] | several | - | - | -
Palmitoyl-CoA ER transport | Palmitoyl-CoA_C37H66N7O17P3S [cytoplasm] <=> Palmitoyl-CoA_C37H66N7O17P3S [endoplasmic reticulum] | several | - | - | -
Acetate ER transport | Acetate_C2H4O2 [endoplasmic reticulum] <=> Acetate_C2H4O2 [cytoplasm] | several | - | - | -
L-Cystine ER transport | L-Cystine_C6H12N2O4S2 [endoplasmic reticulum] <=> L-Cystine_C6H12N2O4S2 [cytoplasm] | several | - | - | -